Organism: Mesorhizobium japonicum (strain LMG 29417 / CECT 9101 / MAFF 303099) (Mesorhizobium loti (strain MAFF 303099))

Sub-pathway: L-homocysteine from S-adenosyl-L-homocysteine
Step 1 of 1: Adenosylhomocysteinase, gene ahcY (mll5088), UniProt Q98CM3, EC 3.13.2.1
  S-adenosyl-L-homocysteine + H2O = L-homocysteine + adenosine [RHEA:21708]
  Cofactors: NAD(+)
  Location: Cytoplasm
  Function: May play a key role in the regulation of the intracellular concentration of adenosylhomocysteine.
  Evidence for the pathway: by sequence model

Pathway: L-homocysteine biosynthesis (amino-acid biosynthesis) in Mesorhizobium japonicum (strain LMG 29417 / CECT 9101 / MAFF 303099) (Mesorhizobium loti (strain MAFF 303099)).
